Protein: FRAT1 (FRAT regulator of Wnt signaling pathway 1)
Species: Homo sapiens
Database: PhosphoSitePlus regulatory sites
Protein type: Oncoprotein; Transcription regulation
UniProt: Q92837

Modified sites with a known effect (1):
- S188 phosphorylation: RLQQRRGsQPETRTG | domain GSK-3_bind | function: protein degradation; activity, inhibited | process: transcription, inhibited | note: phosphorylation of this site inhibits FRAT1 activity (towards GSK3beta) and reduces its ability to activate beta catenin-TCF/LEF-dependent transcription | PMID 16982607
